YKL162C (SGD:S000001645)
Organism: Saccharomyces cerevisiae S288C
Type: Gene Ontology causal activity model

Annotated activities:
- YKL162C has no recorded molecular function [no data found: GO_REF:0000015]
- YKL162C has no recorded biological process [no data found: GO_REF:0000015]
Other statements:
- YKL162C (located in mitochondrion) [high throughput direct assay: PMID 14562095]